chlorophyllin
Homo sapiens, Comparative Toxicogenomics Database, MeSH C007020

Chlorophyllin analog results in decreased expression of protein:
- CALR, CCT2, CST2, EIF3I, ENO1, GART, GLO1, HNRNPH1, IMPDH2, NME1, PCNA, PGAM1, PHGDH, PRDX3, PRDX6, RAD23B, STMN1, UBE2N (PMID 22852132)

Chlorophyllin analog results in increased expression of protein:
- HSPA5, KRT10, MYH16, PPIA, TPT1 (PMID 22852132)

Chlorophyllin results in increased expression of mRNA:
- CYP1A1, CYP1B1, NQO1 (PMID 19152381)

Chlorophyllin results in decreased expression of protein:
- BCL2, CCND1 (PMID 16142413)

Chlorophyllin results in decreased phosphorylation of protein:
- MAPK1, MAPK3 (PMID 16142413)

Interactions in context:
- chlorophyllin inhibits the reaction [Benzo(a)pyrene results in increased expression of A4GALT mRNA] (PMID 19152381)
- chlorophyllin inhibits the reaction [Benzo(a)pyrene results in increased expression of ARL17A mRNA] (PMID 19152381)
- chlorophyllin inhibits the reaction [Benzo(a)pyrene results in increased expression of BEX1 mRNA] (PMID 19152381)
- chlorophyllin inhibits the reaction [Benzo(a)pyrene results in increased expression of C6ORF15 mRNA] (PMID 19152381)
- chlorophyllin inhibits the reaction [Benzo(a)pyrene results in increased expression of CXCL10 mRNA] (PMID 19152381)
- chlorophyllin inhibits the reaction [Benzo(a)pyrene results in increased expression of CYP1A1 mRNA] (PMID 19152381, 20163913)
- chlorophyllin inhibits the reaction [Benzo(a)pyrene results in increased expression of CYP1B1 mRNA] (PMID 19152381, 20163913)
- chlorophyllin inhibits the reaction [Benzo(a)pyrene results in increased expression of DMC1 mRNA] (PMID 19152381)
- chlorophyllin inhibits the reaction [Benzo(a)pyrene results in increased expression of IFI27 mRNA] (PMID 19152381)
- chlorophyllin inhibits the reaction [Benzo(a)pyrene results in increased expression of IFI30 mRNA] (PMID 19152381)
- chlorophyllin inhibits the reaction [Benzo(a)pyrene results in increased expression of IFI6 mRNA] (PMID 19152381)
- chlorophyllin inhibits the reaction [Benzo(a)pyrene results in increased expression of IFIT1 mRNA] (PMID 19152381)
- chlorophyllin inhibits the reaction [Benzo(a)pyrene results in increased expression of IFIT3 mRNA] (PMID 19152381)
- chlorophyllin inhibits the reaction [Benzo(a)pyrene results in increased expression of IFITM1 mRNA] (PMID 19152381)
- chlorophyllin inhibits the reaction [Benzo(a)pyrene results in increased expression of IGFBP3 mRNA] (PMID 19152381)
- chlorophyllin inhibits the reaction [Benzo(a)pyrene results in increased expression of IL1A mRNA] (PMID 19152381)
- chlorophyllin inhibits the reaction [Benzo(a)pyrene results in increased expression of IL22RA1 mRNA] (PMID 19152381)
- chlorophyllin inhibits the reaction [Benzo(a)pyrene results in increased expression of ISG15 mRNA] (PMID 19152381)
- chlorophyllin inhibits the reaction [Benzo(a)pyrene results in increased expression of KL mRNA] (PMID 19152381)
- chlorophyllin inhibits the reaction [Benzo(a)pyrene results in increased expression of MAP3K12 mRNA] (PMID 19152381)
- chlorophyllin inhibits the reaction [Benzo(a)pyrene results in increased expression of MX1 mRNA] (PMID 19152381)
- chlorophyllin inhibits the reaction [Benzo(a)pyrene results in increased expression of NQO1 mRNA] (PMID 19152381)
- chlorophyllin inhibits the reaction [Benzo(a)pyrene results in increased expression of OAS1 mRNA] (PMID 19152381)
- chlorophyllin inhibits the reaction [Benzo(a)pyrene results in increased expression of OAS2 mRNA] (PMID 19152381)
- chlorophyllin inhibits the reaction [Benzo(a)pyrene results in increased expression of PIGZ mRNA] (PMID 19152381)
- chlorophyllin inhibits the reaction [Benzo(a)pyrene results in increased expression of PPM1F mRNA] (PMID 19152381)
- chlorophyllin inhibits the reaction [Benzo(a)pyrene results in increased expression of RAD51D mRNA] (PMID 19152381)
- chlorophyllin inhibits the reaction [Benzo(a)pyrene results in increased expression of STAT1 mRNA] (PMID 19152381)
- chlorophyllin inhibits the reaction [Benzo(a)pyrene results in increased expression of TNFSF13 mRNA] (PMID 19152381)
- chlorophyllin inhibits the reaction [Benzo(a)pyrene results in increased expression of ZNF701 mRNA] (PMID 19152381)

Effects on cell and tissue processes:
- chlorophyllin affects cell cycle, in MCF-7 Cells (PMID 16142413)
- chlorophyllin results in increased positive regulation of apoptotic process, in MCF-7 Cells (PMID 16142413)
